Farnesal (cpd16289) in ModelSEED biochemistry

formula C15H24O, charge 0, mass 220.0

Synonyms: C16501

KEGG C16501

Formed in:
- Farnesol <=> 2 H+ + Farnesal (rxn11531)
Consumed in:
- Farnesal <=> Farnesoic acid (rxn11532)